1-(1-acetyl-piperidine-4-yl)-3-adamantan-1-yl-urea
Rattus norvegicus, Comparative Toxicogenomics Database, MeSH C557705

Interactions in context:
- 1-(1-acetyl-piperidine-4-yl)-3-adamantan-1-yl-urea inhibits the reaction [Rotenone results in increased cleavage of CASP3 protein] (PMID 30472438)
- 1-(1-acetyl-piperidine-4-yl)-3-adamantan-1-yl-urea inhibits the reaction [Rotenone results in decreased activity of CAT protein] (PMID 30472438)
- 1-(1-acetyl-piperidine-4-yl)-3-adamantan-1-yl-urea inhibits the reaction [Rotenone results in decreased expression of CAT mRNA] (PMID 30472438)
- 1-(1-acetyl-piperidine-4-yl)-3-adamantan-1-yl-urea inhibits the reaction [Rotenone results in decreased activity of GSR protein] (PMID 30472438)
- 1-(1-acetyl-piperidine-4-yl)-3-adamantan-1-yl-urea inhibits the reaction [Rotenone results in increased expression of IL6 mRNA] (PMID 30472438)
- 1-(1-acetyl-piperidine-4-yl)-3-adamantan-1-yl-urea inhibits the reaction [Rotenone results in increased phosphorylation of JUN protein] (PMID 30472438)
- 1-(1-acetyl-piperidine-4-yl)-3-adamantan-1-yl-urea inhibits the reaction [Rotenone results in increased phosphorylation of MAPK8 protein] (PMID 30472438)
- 1-(1-acetyl-piperidine-4-yl)-3-adamantan-1-yl-urea inhibits the reaction [Rotenone results in increased phosphorylation of MAPK9 protein] (PMID 30472438)
- 1-(1-acetyl-piperidine-4-yl)-3-adamantan-1-yl-urea inhibits the reaction [Rotenone results in increased expression of PTGS1 mRNA] (PMID 30472438)
- 1-(1-acetyl-piperidine-4-yl)-3-adamantan-1-yl-urea inhibits the reaction [Rotenone results in increased expression of PTGS2 mRNA] (PMID 30472438)
- 1-(1-acetyl-piperidine-4-yl)-3-adamantan-1-yl-urea inhibits the reaction [Rotenone results in decreased expression of SOD1 mRNA] (PMID 30472438)

Effects on cell and tissue processes:
- 1-(1-acetyl-piperidine-4-yl)-3-adamantan-1-yl-urea inhibits the reaction [Rotenone results in decreased cell redox homeostasis], in Dopaminergic Neurons, Cell Line (PMID 30472438)
- 1-(1-acetyl-piperidine-4-yl)-3-adamantan-1-yl-urea inhibits the reaction [[Rotenone results in decreased cell redox homeostasis] which results in increased abundance of Antioxidants], in Dopaminergic Neurons, Cell Line (PMID 30472438)
- 1-(1-acetyl-piperidine-4-yl)-3-adamantan-1-yl-urea inhibits the reaction [Rotenone results in increased glutathione metabolic process], in Dopaminergic Neurons, Cell Line (PMID 30472438)
- 1-(1-acetyl-piperidine-4-yl)-3-adamantan-1-yl-urea inhibits the reaction [[Rotenone results in increased glutathione metabolic process] which results in decreased abundance of Glutathione], in Dopaminergic Neurons, Cell Line (PMID 30472438)
- 1-(1-acetyl-piperidine-4-yl)-3-adamantan-1-yl-urea inhibits the reaction [Rotenone results in increased lipid oxidation], in Dopaminergic Neurons, Cell Line (PMID 30472438)
- 1-(1-acetyl-piperidine-4-yl)-3-adamantan-1-yl-urea inhibits the reaction [[Rotenone results in increased lipid oxidation] which results in increased abundance of Malondialdehyde], in Dopaminergic Neurons, Cell Line (PMID 30472438)
- 1-(1-acetyl-piperidine-4-yl)-3-adamantan-1-yl-urea inhibits the reaction [Rotenone results in increased negative regulation of cell population proliferation], in Dopaminergic Neurons, Cell Line (PMID 30472438)
- 1-(1-acetyl-piperidine-4-yl)-3-adamantan-1-yl-urea inhibits the reaction [Rotenone results in increased negative regulation of glutathione peroxidase activity], in Dopaminergic Neurons, Cell Line (PMID 30472438)
- 1-(1-acetyl-piperidine-4-yl)-3-adamantan-1-yl-urea inhibits the reaction [Rotenone results in increased negative regulation of mitochondrial electron transport, NADH to ubiquinone], in Dopaminergic Neurons, Cell Line (PMID 30472438)
- 1-(1-acetyl-piperidine-4-yl)-3-adamantan-1-yl-urea inhibits the reaction [Rotenone results in increased negative regulation of superoxide dismutase activity], in Dopaminergic Neurons, Cell Line (PMID 30472438)
- 1-(1-acetyl-piperidine-4-yl)-3-adamantan-1-yl-urea inhibits the reaction [Rotenone results in increased positive regulation of cell death], in Dopaminergic Neurons, Cell Line (PMID 30472438)
- 1-(1-acetyl-piperidine-4-yl)-3-adamantan-1-yl-urea inhibits the reaction [Rotenone results in decreased positive regulation of mitochondrial membrane potential], in Dopaminergic Neurons, Cell Line (PMID 30472438)
- 1-(1-acetyl-piperidine-4-yl)-3-adamantan-1-yl-urea inhibits the reaction [Rotenone results in increased positive regulation of reactive oxygen species biosynthetic process], in Dopaminergic Neurons, Cell Line (PMID 30472438)
- 1-(1-acetyl-piperidine-4-yl)-3-adamantan-1-yl-urea inhibits the reaction [Rotenone results in increased protein oxidation], in Dopaminergic Neurons, Cell Line (PMID 30472438)
